# biosynthetic peptidoglycan transglycosylase (mtgA, UniProt P46022)

Organism: Escherichia coli K-12
Cofactors: Calcium, Cobalt, Manganese
EC: 2.4.2.-

## Reactions catalysed
2 ditrans,octacis-undecaprenyldiphospho-N-acetyl-(N-acetylglucosaminyl)muramoyl-L-alanyl-γ-D-glutamyl-meso-2,6-diaminopimeloyl-D-alanyl-D-alanine => Undecaprenyl diphosphate + Hydrogen Ion +  a peptidoglycan dimer (meso-diaminopimelate containing)
2 Undecaprenyl-diphospho-N-acetylmuramoyl-(N-acetylglucosamine)-L-alanyl-D-glutaminyl-meso-2,6-diaminopimeloyl-D-alanyl-D-alanine =>  a peptidoglycan dimer (meso-diaminopimelate containing) + Undecaprenyl diphosphate + Hydrogen Ion

## Function
Cell wall formation.